AMP biosynthesis via salvage pathway in Acinetobacter baumannii (strain AYE)

Class: Purine metabolism

Sub-pathway: AMP from ADP
Step 1 of 1: Adenylate kinase, gene adk (ABAYE2767), UniProt B0V9Q9, EC 2.7.4.3
  AMP + ATP = 2 ADP [RHEA:12973]
  Location: Cytoplasm
  Function: Catalyzes the reversible transfer of the terminal phosphate group between ATP and AMP. Plays an important role in cellular energy homeostasis and in adenine nucleotide metabolism.
  Evidence for the pathway: by sequence model
